MNXR137648: DNA replication, Shewanella Oneidensis

Reaction: DNA, Shewanella oneidensis MR-1 + 100 diphosphate + 100 ADP + 100 phosphate = 27 dATP + 23 dGTP + 23 dCTP + 27 dTTP + 100 ATP + 100 H2O
Not balanced or not checked.

The same reaction in each source database:
- ModelSEED rxn13694 (DNA replication, Shewanella Oneidensis; DNASYN_Son): 100 H2O + 100 ATP + 27 dATP + 23 dGTP + 23 dCTP + 27 TTP = 100 ADP + 100 Phosphate + 100 PPi + 200 H+ + DNA, Shewanella oneidensis MR-1
